Dieldrin
Bos taurus, Comparative Toxicogenomics Database, MeSH D004026

Dieldrin binds to protein:
- ALB (PMID 12049848)

Effects on cell and tissue processes:
- Dieldrin results in increased estradiol secretion, in Granulosa Cells (PMID 25771128)
- Dieldrin results in increased oxytocin production, in Luteal Cells (PMID 25771128)
- Dieldrin results in increased oxytocin production, in Granulosa Cells (PMID 25771128)
- Dieldrin results in increased progesterone secretion, in Luteal Cells (PMID 25771128)
- Dieldrin inhibits the reaction [Oxytocin results in increased prostaglandin secretion], in Granulosa Cells (PMID 25771128)
- Dieldrin results in increased testosterone secretion, in Granulosa Cells (PMID 25771128)
